# The Chlorhexadine Exporter (CHX) Family (TC 2.A.117)

Transporter Classification Database family. Class 2: Electrochemical Potential-driven Transporters; subclass 2.A: Porters (uniporters, symporters, antiporters). 17 transport systems.

Subfamily 2.A.117.1: The (mainly) Proteobacterial Chlorhexidine Efflux (PCE) family

2.A.117.1.1  The Chlorhexidine drug-resistance exporter, AceI of 179 aas and 4 TMSs (Hassan et al. 2013) . It is capable of exporting multiple drugs such as benzalkonium, dequalinium, proflavine, and acriflavine. (Hassan et al. 2015). The aceI gene is induced in A. baumannii by the short-chain diamines, cadaverine and putrescine. Membrane transport experiments conducted in whole cells of A. baumannii and Escherichia coli and also in proteoliposomes showed that AceI mediates the efflux of these short-chain diamines (polyamines) such as when energized by an electrochemical gradient (Hassan et al. 2019), suggesting that they are the phsiological substrates of AceI. AceI can form dimers and is regulated at the transcriptional level by AceR (Bolla et al. 2020).
Example: AceI of Acinetobacter baumannii [Proteobacteria]
Substrates: benzalkonium chloride, 3,6-diamino-10-methylacridinium chloride, dequalinium chloride, putrescine, cadaverine, chlorhexidine, 3,6-diaminoacridine, antiseptic drug
Protein: A3M6E6 - Putative membrane protein - Acinetobacter baumannii (strain ATCC 17978 / NCDC KC 755) - 4 TMS

2.A.117.1.2  Chlorhexidine-responsive chlorhexadine exporter of 171 aas and 4 TMSs.
Example: AceI of Pseudomonas aeruginosa [Proteobacteria]
Substrates: chlorhexidine
Protein: Q02P42 - Putative membrane protein - Pseudomonas aeruginosa (strain UCBPP-PA14) - 4 TMS

2.A.117.1.3  Chlorhexidine-responsive putative chlorhxidine exporter of 160 aas and 4 TMSs, AceI (Hassan et al. 2013). It confers resistance to both proflavine and acriflavine by an active efflux mechanism (Hassan et al. 2015). AceR is an activator of aceI gene expression when challenged with chlorhexidine (Liu et al. 2018). This system also exports polyamines (organic diamines) such as cadaverine and putrescine (and possibly spermidine with low affinity). It is induced preferentially by cadaverine and putrescine, and to a much lesser extent by spermidine. An AceI-E15Q mutant is inactive (Hassan et al. 2019).
Example: AceI of Salmonella typhi [Proteobacteria]
Substrates: spermidine(3+), cadaverine(2+), 1,4-butanediammonium, polyamine macromolecule, chlorhexidine
Protein: Q8XG43 - Uncharacterized protein - Salmonella typhi - 4 TMS

2.A.117.1.4  Chlorhexidine-unresponsive putative drug exporter of 147 aas and 4 TMSs.
Example: Drug exporter of Pseudomonas aeruginosa [Proteobacteria]
Substrates: drug
Protein: Q02NR0 - Putative membrane protein - Pseudomonas aeruginosa (strain UCBPP-PA14) - 4 TMS

2.A.117.1.5  Chlorhexidine-unresponsive putative drug exporter of 144 aas and 4 TMSs.
Example: Drug exporter of Desulfovibrio vulgaris [Proteobacteria]
Substrates: drug
Protein: A1VGW9 - Transmembrane pair domain protein - Desulfovibrio vulgaris subsp. vulgaris (strain DP4) - 4 TMS

2.A.117.1.6  Uncharacterized putative drug exporter of 134 aas and 4 TMSs.
Example: UP of Veillonella parvula [Firmicutes]
Substrates: drug
Protein: D1BQY5 - Transmembrane pair domain protein - Veillonella parvula (strain ATCC 10790 / DSM 2008 / JCM 12972 / Te3) - 4 TMS

2.A.117.1.7  Uncharacterized putative drug exporter of 147 aas and 4 TMSs.
Example: UP of Methylobacterium populi [Proteobacteria]
Protein: B1Z7W6 - Transmembrane pair domain protein - Methylobacterium populi (strain ATCC BAA-705 / NCIMB 13946 / BJ001) - 4 TMS

2.A.117.1.8  Uncharacterized putative drug exporter of 179 aas and 4 TMSs.
Example: UP of Micrococcus luteus [Actinobacteria]
Substrates: drug
Protein: C5CBD2 - Predicted membrane protein - Micrococcus luteus (strain ATCC 4698 / DSM 20030 / JCM 1464 / NBRC 3333 / NCIMB 9278 / NCTC 2665 / VKM Ac-2230) - 4 TMS

2.A.117.1.9  Uncharacterized putative drug exporter of 346 aas and 4 N-terminal TMSs with a long C-terminal hydrophilic domain.
Example: UP of Pseudomonas fluorescens [Proteobacteria]
Substrates: drug
Protein: G8Q5B0 - Transmembrane pair domain-containing protein - Pseudomonas fluorescens F113 - 4 TMS

2.A.117.1.10  Uncharacterized putative drug exporter of 148 aas and 4 TMSs.
Example: Transmembrane poir domain-protein of Azospira oryzae (Dechlorosoma suillum) [Proteobacteria]
Protein: G8QHP3 - Putative membrane protein - Azospira oryzae (strain ATCC BAA-33 / DSM 13638 / PS) - 4 TMS

2.A.117.1.11  Uncharacterized putative drug exporter of 140 aas and 4 TMSs.
Example: UP of Shewanella hoihica [Proteobacteria]
Protein: A3QJL3 - Transmembrane pair domain protein - Shewanella loihica (strain ATCC BAA-1088 / PV-4) - 4 TMS

2.A.117.1.12  The Unknown Bacterial Transmembrane Pair (UBTP) family member of 146 aas and 4 TMSs. Chlorhexidine-unresponsive (Hassan et al. 2013).
Example: UBTP family member of Burkholderia cenocepacia [Proteobacteria]
Protein: A0B354 - Transmembrane pair domain protein - Burkholderia cenocepacia (strain HI2424) - 4 TMS

2.A.117.1.13  Member of the Proteobacterial Antimicrobial Compound Efflux (PACE) family. This protein is of 140 aas with 4 TMSs. It has been shown to be an active drug exporter, conferring resistance to both proflavine and acriflavine, mediated by an active efflux mechanism (Hassan et al. 2018).
Example: UBTP2 family member of Vibrio parahaemolyticus [Proteobacteria]
Substrates: 3,6-diamino-10-methylacridinium chloride, 3,6-diaminoacridine
Protein: VP1155 (Q87QJ4) - Short-chain diamines transporter - Vibrio parahaemolyticus serotype O3:K6 (strain RIMD 2210633) - 4 TMS

2.A.117.2.1  Uncharacterized putative drug exporter of 142 aas and 4 TMSs.
Example: UP of Rhodobacter spheroides [Proteobacteria]
Substrates: drug
Protein: DQL45_RS08000 (Q3J286) - Uncharacterized protein - Rhodobacter sphaeroides (strain ATCC 17023 / 2.4.1 / NCIB 8253 / DSM 158) - 4 TMS

2.A.117.2.2  Uncharacterized protein of 148 aas and 4 TMSs in a 2 + 2 TMS arrangement.
Example: UP of Hyphomicrobium sp. (freshwater metagenome)
Protein: MBA4130033.1 - hypothetical protein C0519_01265 - Hyphomicrobium sp. - 4 TMS

2.A.117.2.3  PACE efflux transporter protein of 153 aas and 4 TMSs in a 2 + 2 TMS arrangement.
Example: PACE exporter of Planctomycetes bacterium (activated sludge metagenome)
Protein: MBK8180943.1 - PACE efflux transporter - Planctomycetes bacterium - 4 TMS

2.A.117.3.1  Uncharacterized protein of 88 aas and 2 TMSs. Its sequence correspondes to the N-terminus of full length homologues and may therefore be a truncated version of a 4 TMS proteins.
Example: UP of Yangia sp. PrR003
Protein: WP_203595623.1 - hypothetical protein - Yangia sp. PrR003 - 2 TMS